2-carboxyacyl-CoA:NADP+ oxidoreductase (decarboxylating)
KEGG reaction R13635

Equation
2-Carboxyacyl-CoA + NADP+ <=> trans-2,3-Dehydroacyl-CoA + NADPH + CO2 + H+

Enzymes
  (2E)-2-enoyl-CoA carboxylase/reductase (EC 1.3.1.129)
